rifamycin L (cpd46906) in ModelSEED biochemistry

formula C39H48NO14, charge -1, mass 755.814; SMILES CO[C@H]1/C=C/O[C@@]2(C)Oc3c(C)c([O-])c4c(O)c(cc(OC(=O)CO)c4c3C2=O)NC(=O)/C(C)=C\C=C\[C@H](C)[C@H](O)[C@@H](C)[C@@H](O)[C@@H](C)[C@H](OC(C)=O)[C@@H]1C; InChIKey OCUBKDJIPNISSD-KTQDUKAHSA-M

MetaCyc CPD-21865

Formed in:
- D-Xylulose5-phosphate + Rifamycin S <=> H+ + Glyceraldehyde3-phosphate + rifamycin L (rxn58623)
Consumed in:
- O2 + 3 H+ + 2 Reduced-ferredoxins + rifamycin L <=> 2 H2O + Rifamycin O + 2 Oxidized-ferredoxins (rxn57941)